adenine
Type: small molecule
Organism: Homo sapiens
Identifier: CHEBI:16708

Curated causal relations that act on it:
- MTAP (S-methyl-5'-thioadenosine phosphorylase) up-regulates the quantity of adenine (small molecule) by chemical modification.
  Evidence (PMID 3091600; Homo sapiens): The reaction catalyzed by the enzyme is fully reversible with a Keq of 1.39 X 10(-2) (in the direction of phosphorolysis) at 37 degrees C and pH 7.4. The Km values for 5'-methylthioadenosine, phosphate, adenine, and 5-methylthioribose 1-phosphate are 5, 320, 23, and 8 microM, respectively.
- 5'-S-methyl-5'-thioadenosine (small molecule) up-regulates the quantity of adenine (small molecule) as its precursor.
  Evidence (PMID 3091600; Homo sapiens): The reaction catalyzed by the enzyme is fully reversible with a Keq of 1.39 X 10(-2) (in the direction of phosphorolysis) at 37 degrees C and pH 7.4. The Km values for 5'-methylthioadenosine, phosphate, adenine, and 5-methylthioribose 1-phosphate are 5, 320, 23, and 8 microM, respectively.
- APRT (Adenine phosphoribosyltransferase) down-regulates the quantity of adenine (small molecule) by chemical modification.
  Evidence (PMID 15196008; Homo sapiens): In mammals, adenine phosphoribosyltransferase (APRT, EC 2.4.2.7) is present in all tissues and provides the only known mechanism for the metabolic salvage of adenine resulting from the polyamine biosynthesis pathway or from dietary sources. Phosphoribosyltransferases (PRTases) catalyze the displacement of a PRPP α-1'-pyrophosphate through a nitrogen-containing nucleophile. The reaction products are a β-1-substituted ribose 5'-phosphate and a free pyrophosphate (PP)